# SCHMID_0-7D_COL_DN

Organism: Arabidopsis thaliana
Source: PlantGSEA

Repressed genes overlap between top 500 genes ranked by change between day 0 and 7 in Col (Table S4 PubmedID:14573523)

Genes (231):
AAP2, AAP4, AAP5, AAP6, ABCG1, ACA1, AGL19, AGT, AKN2, ALDH2B7, AO1, AOC1, AOS, APK, APR1, ASML2, ASP4, AT1G03495, AT1G04040, AT1G06120, AT1G06830, AT1G13930, AT1G19960, AT1G20070, AT1G21140,
AT1G24575, AT1G28710, AT1G29660, AT1G33440, AT1G35190, AT1G47400, AT1G47485, AT1G49310, AT1G49470, AT1G56300, AT1G59740, AT1G61660, AT1G62290, AT1G65500, AT1G67865, AT1G67870, AT1G70810, AT1G73600, AT1G73630, AT1G76800, AT2G18570, AT2G23840, AT2G28780, AT2G29670, AT2G30540,
AT2G30670, AT2G31790, AT2G33830, AT2G34700, AT2G38600, AT2G38870, AT2G39850, AT2G46690, AT3G01350, AT3G05640, AT3G05730, AT3G10120, AT3G11280, AT3G14560, AT3G20370, AT3G25190, AT3G26770, AT3G26960, AT3G27200, AT3G43430, AT3G45160, AT3G47510, AT3G53100, AT3G60520, AT3G62040,
AT4G00780, AT4G00880, AT4G09890, AT4G10500, AT4G18280, AT4G20460, AT4G30650, AT4G31330, AT4G33550, AT4G34950, AT5G01870, AT5G05250, AT5G05790, AT5G05960, AT5G14940, AT5G19875, AT5G20820, AT5G22270, AT5G38320, AT5G38710, AT5G38780, AT5G38930, AT5G43180, AT5G44400, AT5G50120,
AT5G53320, AT5G59330, AT5G61660, AT5G62150, AT5G63180, AT5G64110, AT5MAT, ATBFRUCT1, BAT5, BCA4, BCAT4, BGL2, BGLU10, BGLU33, BGLU7, bZIP42, CA1, CA2, CAD3, CAD6, CB5-C, CCH, CDEF1, CGA1, ChiC,
COR15A, COR413IM1, COR47, CT-BMY, CYP707A4, CYP78A9, CYP79F1, CYP83A1, DIN11, DOF2, DUR, EP3, EXPA1, EXPA5, FMO GS-OX1, FMO GS-OX3, FMO GS-OX4, FRD3, FSD1, GA2OX6, GAD4, GDU1, GDU4, GolS1, GSTF11,
GSTF12, HA3, HBI1, HMT3, IMD3, IPMI1, IPMI2, JAL22, JAL34, KAT3, KTI1, LEA14, LHT1, LSU2, LTP2, LYK2, MAM1, MRH1, MSRB5, MSS1, MT1C, MYB108, MYB28, MYB29, MYB48,
MYB59, MYBL2, NAS1, NAS4, NHL1, NIA2, NIP6;1, NRAMP1, NRAMP6, NRT1.9, NRT2.3, OEP6, PAP3, PCC1, PHO1, PHT1;4, PIF4, PIFI, PMSR2, PP2-A1, PP2-B15, PR1, PRB1, PRR9, PYK10,
RAP2.7, RD28, SBP2, scpl31, SFP1, SIAR1, SOT17, SOT18, SULTR2;1, TGA1, TGA4, TPPH, TRM14, UF3GT, UMAMIT11, UMAMIT12, UMAMIT17, UMAMIT20, UMAMIT28, UMAMIT29, UMAMIT32, UPI, USPL1, UTR2, WR3,
WRKY47, WRKY65, WRKY9, XCP2, ZIP5, ZIP6

Collection: Literature
